ModelSEED biochemistry: compounds

Mecarzole (cpd07783): formula C9H9N3O2, charge 0, mass 191.0; SMILES COC(=O)Nc1nc2ccccc2[nH]1; InChIKey TWFZGCMQGLPBSX-UHFFFAOYSA-N; synonyms Carbendazim; KEGG C10897
2-Benzimidazolylguanidine (cpd07784): formula C8H10N5, charge 1, mass 176.0; SMILES N=C(N)[NH+]=c1[nH]c2ccccc2[nH]1; InChIKey JJWCTKUQWXYIIU-UHFFFAOYSA-O; KEGG C10898
Allophanic acid, methyl ester (cpd07785): formula C3H6N2O3, charge 0, mass 118.0; SMILES COC(=O)NC(N)=O; InChIKey ICYIIEFSHYSYRV-UHFFFAOYSA-N; synonyms 1-(Methoxycarbonyl)urea; Allophanic acid methyl ester; KEGG C10899
Methyl oxalate (cpd07786): formula C4H6O4, charge 0, mass 118.0; SMILES COC(=O)C(=O)OC; InChIKey LOMVENUNSWAXEN-UHFFFAOYSA-N; KEGG C10900
2-Aminobenzimidazole (cpd07787): formula C7H8N3, charge 1, mass 134.0; SMILES Nc1[nH]c2ccccc2[nH+]1; InChIKey JWYUFVNJZUSCSM-UHFFFAOYSA-O; KEGG C10901
Methyl 5-hydroxy-2-benzimidazole carbamate (cpd07788): formula C9H9N3O3, charge 0, mass 207.0; SMILES COC(=O)Nc1nc2cc(O)ccc2[nH]1; InChIKey UINGPWWYGSJYAY-UHFFFAOYSA-N; KEGG C10902
Cinmethylin (cpd07789): formula C18H26O2, charge 0, mass 274.0; SMILES Cc1ccccc1CO[C@@H]1C[C@@]2(C(C)C)CC[C@]1(C)O2; InChIKey QMTNOLKHSWIQBE-FGTMMUONSA-N; KEGG C10903
Cabucine (cpd07790): formula C22H27N2O4, charge 1, mass 382.0; SMILES COC(=O)C1=CO[C@@H](C)[C@H]2C[NH+]3CCc4c([nH]c5ccc(OC)cc45)[C@@H]3C[C@H]12; InChIKey DTDADHMBRZKXSC-IEGSVRCHSA-O; KEGG C10904
Cloransulam-methyl (cpd07792): formula C15H12ClFN5O5S, charge -1, mass 428.0; SMILES CCOc1nc(F)cc2nc(S(=O)(=O)[N-]c3c(Cl)cccc3C(=O)OC)nn12; InChIKey KMHFPORKGSMNLG-UHFFFAOYSA-M; KEGG C10907
Fluthiacet-methyl (cpd07793): formula C15H15ClFN3O3S2, charge 0, mass 403.0; SMILES COC(=O)CSc1cc(/N=c2\sc(=O)n3n2CCCC3)c(F)cc1Cl; InChIKey ZCNQYNHDVRPZIH-JXAWBTAJSA-N; KEGG C10908
Methabenzthiazuron (cpd07794): formula C10H11N3OS, charge 0, mass 221.0; SMILES CNC(=O)N(C)c1nc2ccccc2s1; InChIKey RRVIAQKBTUQODI-UHFFFAOYSA-N; KEGG C10909
2-Methylthiobenzothiazole (cpd07795): formula C8H7NS2, charge 0, mass 181.0; SMILES CSc1nc2ccccc2s1; InChIKey UTBVIMLZIRIFFR-UHFFFAOYSA-N; synonyms 2-(methylmercapto)benzothiazole; 2-(methylsulfanyl)-1,3-benzothiazole; 2-(methylthio)benzothiazole; 2-methylthio-1,3-benzothiazole; MTBT; KEGG C10910; MetaCyc CPD-25694
Bromacil (cpd07796): formula C9H13BrN2O2, charge 0, mass 261.0; SMILES CCC(C)n1c(=O)[nH]c(C)c(Br)c1=O; InChIKey CTSLUCNDVMMDHG-UHFFFAOYSA-N; KEGG C10911
Buprofezin (cpd07797): formula C16H23N3OS, charge 0, mass 305.0; SMILES CC(C)N1C(=O)N(c2ccccc2)CS/C1=N\C(C)(C)C; InChIKey PRLVTUNWOQKEAI-VKAVYKQESA-N; KEGG C10912
Cycloxydim (cpd07798): formula C17H26NO3S, charge -1, mass 325.0; SMILES CCC/C(=N\OCC)[C-]1C(=O)CC(C2CCCSC2)CC1=O; InChIKey NLGBDZZWHKIFSO-NBVRZTHBSA-N; KEGG C10913
Cyprodinil (cpd07799): formula C14H15N3, charge 0, mass 225.0; SMILES Cc1cc(C2CC2)nc(Nc2ccccc2)n1; InChIKey HAORKNGNJCEJBX-UHFFFAOYSA-N; KEGG C10914
Bispyribac acid (cpd07800): formula C19H17N4O8, charge -1, mass 429.0; SMILES COc1cc(OC)nc(Oc2cccc(Oc3nc(OC)cc(OC)n3)c2C(=O)[O-])n1; InChIKey RYVIXQCRCQLFCM-UHFFFAOYSA-M; synonyms Bispyribac; KEGG C10915
2-Dimethylamino-5,6-dimethylpyrimidin-4-ol (cpd07801): formula C8H13N3O, charge 0, mass 167.0; SMILES Cc1nc(N(C)C)[nH]c(=O)c1C; InChIKey MUEHLDAHWSCFAG-UHFFFAOYSA-N; synonyms 2-(Dimethylamino)-5,6-dimethyl-1H-pyrimidin-4-one; KEGG C10916
PTCA (cpd07802): formula C5H12NS5, charge 1, mass 246.0; SMILES C[NH+](C)C1CSSSSSC1; InChIKey KKJUPNGICOCCDW-UHFFFAOYSA-O; synonyms 7-N,N-Dimethylamino-1,2,3,4,5-pentathiocyclooctane; KEGG C10917
Indeloxazine (cpd07803): formula C14H18NO2, charge 1, mass 231.0; SMILES C1=Cc2cccc(OCC3C[NH2+]CCO3)c2C1; InChIKey MADRVGBADLFHMO-UHFFFAOYSA-O; KEGG C10918
Mepanipyrim (cpd07804): formula C14H13N3, charge 0, mass 223.0; SMILES CC#Cc1cc(C)nc(Nc2ccccc2)n1; InChIKey CIFWZNRJIBNXRE-UHFFFAOYSA-N; KEGG C10919
Glycidol (cpd07805): formula C3H6O2, charge 0, mass 74.0; SMILES OCC1CO1; InChIKey CTKINSOISVBQLD-UHFFFAOYSA-N; synonyms (RS)-3-hydroxy-1,2-epoxypropane; 2,3-epoxy-1-propanol; 3-hydroxy-1,2-epoxypropane; 3-hydroxypropylene oxide; oxiran-2-ylmethanol; KEGG C10920; MetaCyc CPD-21445
Butyl acrylate (cpd07806): formula C7H12O2, charge 0, mass 128.0; SMILES C=CC(=O)OCCCC; InChIKey CQEYYJKEWSMYFG-UHFFFAOYSA-N; KEGG C10921
DMPS (cpd07807): formula C3H7O3S3, charge -1, mass 187.0; SMILES O=S(=O)([O-])CC(S)CS; InChIKey JLVSRWOIZZXQAD-UHFFFAOYSA-M; synonyms 2,3-Dimercaptopropane-1-sulfonic acid; KEGG C10922
NF (cpd07808): formula C13H9NO2, charge 0, mass 211.0; SMILES O=[N+]([O-])c1ccc2c(c1)Cc1ccccc1-2; InChIKey XFOHWECQTFIEIX-UHFFFAOYSA-N; synonyms 2-Nitrofluorene; KEGG C10923
9-OHNF (cpd07809): formula C13H9NO3, charge 0, mass 227.0; SMILES O=[N+]([O-])c1ccc2c(c1)C(O)c1ccccc1-2; InChIKey ZUXWEWNCAHRWBV-UHFFFAOYSA-N; synonyms 9-Hydroxy-2-nitrofluorene; KEGG C10924
Hexazinone (cpd07811): formula C12H20N4O2, charge 0, mass 252.0; SMILES CN(C)c1nc(=O)n(C2CCCCC2)c(=O)n1C; InChIKey CAWXEEYDBZRFPE-UHFFFAOYSA-N; KEGG C10926
Irgarol 1051 (cpd07812): formula C11H19N5S, charge 0, mass 253.0; SMILES CSc1nc(NC2CC2)nc(NC(C)(C)C)n1; InChIKey HDHLIWCXDDZUFH-UHFFFAOYSA-N; synonyms Cybutryne; KEGG C10927
Benalaxyl (cpd07814): formula C20H23NO3, charge 0, mass 325.0; SMILES COC(=O)C(C)N(C(=O)Cc1ccccc1)c1c(C)cccc1C; InChIKey CJPQIRJHIZUAQP-UHFFFAOYSA-N; KEGG C10929
Goltix (cpd07815): formula C10H10N4O, charge 0, mass 202.0; SMILES Cc1nnc(-c2ccccc2)c(=O)n1N; InChIKey VHCNQEUWZYOAEV-UHFFFAOYSA-N; synonyms Metamitron; KEGG C10930
Carpropamid (cpd07817): formula C15H18Cl3NO, charge 0, mass 333.0; SMILES CCC1(C(=O)NC(C)c2ccc(Cl)cc2)C(C)C1(Cl)Cl; InChIKey RXDMAYSSBPYBFW-UHFFFAOYSA-N; KEGG C10932
Amidosulfuron (cpd07818): formula C9H14N5O7S2, charge -1, mass 368.0; SMILES COc1cc(OC)nc(NC(=O)[N-]S(=O)(=O)N(C)S(C)(=O)=O)n1; InChIKey CTTHWASMBLQOFR-UHFFFAOYSA-M; KEGG C10933
DCB (cpd07819): formula C7H5Cl2NO, charge 0, mass 189.0; SMILES NC(=O)c1c(Cl)cccc1Cl; InChIKey JHSPCUHPSIUQRB-UHFFFAOYSA-N; synonyms 2,6-Dichlorobenzamide; KEGG C10934
DEET (cpd07820): formula C12H17NO, charge 0, mass 191.0; SMILES CCN(CC)C(=O)c1cccc(C)c1; InChIKey MMOXZBCLCQITDF-UHFFFAOYSA-N; synonyms Diethyltoluamide; N,N-Diethyl-m-toluamide; KEGG C10935
DEGA (cpd07821): formula C21H28N3O2, charge 1, mass 354.0; SMILES CC[NH+](CC)CC(=O)Nc1ccc(C(=O)Nc2c(C)cccc2C)cc1; InChIKey KWYCPUNAAYFHAK-UHFFFAOYSA-O; synonyms N-(2,6-Dimethylphenyl)-4-[[(diethylamino)acetyl]amino]benzamide; KEGG C10936
Methyl bensulfuron (cpd07822): formula C16H17N4O7S, charge -1, mass 409.0; SMILES COC(=O)c1ccccc1CS(=O)(=O)[N-]C(=O)Nc1nc(OC)cc(OC)n1; InChIKey XMQFTWRPUQYINF-UHFFFAOYSA-M; synonyms Bensulfuron methyl; Bensulfuron-methyl; KEGG C10937
DEPA (cpd07823): formula C12H17NO, charge 0, mass 191.0; SMILES CCN(CC)C(=O)Cc1ccccc1; InChIKey UXDAWVUDZLBBAM-UHFFFAOYSA-N; synonyms N,N-Diethylphenylacetamide; KEGG C10938
EMTDB (cpd07824): formula C19H20F3NO3, charge 0, mass 367.0; SMILES CCN(C)C(=O)c1ccc(C(F)(F)F)cc1-c1ccc(OC)c(OC)c1; InChIKey XFOXDUJCOHBXRC-UHFFFAOYSA-N; synonyms Flumetover; N-Ethyl-N-methyl-4-(trifluoromethyl)-2-(3,4- dimethoxyphenyl)benzamide; N-Ethyl-N-methyl-4-(trifluoromethyl)-2-(3,4-dimethoxyphenyl)benzamide; KEGG C10939
Epicainide (cpd07825): formula C21H27N2O2, charge 1, mass 338.0; SMILES CC[NH+]1CCCC1CNC(=O)C(O)(c1ccccc1)c1ccccc1; InChIKey LMXFPUVUUSHCMM-UHFFFAOYSA-O; KEGG C10940
Furalaxyl (cpd07826): formula C17H19NO4, charge 0, mass 301.0; SMILES COC(=O)C(C)N(C(=O)c1ccco1)c1c(C)cccc1C; InChIKey CIEXPHRYOLIQQD-UHFFFAOYSA-N; KEGG C10941
Inabenfide (cpd07827): formula C19H15ClN2O2, charge 0, mass 338.0; SMILES O=C(Nc1ccc(Cl)cc1C(O)c1ccccc1)c1ccncc1; InChIKey PFDCOZXELJAUTR-UHFFFAOYSA-N; KEGG C10942
Chlorimuron ethyl (cpd07828): formula C15H14ClN4O6S, charge -1, mass 413.0; SMILES CCOC(=O)c1ccccc1S(=O)(=O)[N-]C(=O)Nc1nc(Cl)cc(OC)n1; InChIKey NSWAMPCUPHPTTC-UHFFFAOYSA-M; synonyms Chlorimuron-ethyl; KEGG C10943
Isobutylphendienamide (cpd07829): formula C16H21NO, charge 0, mass 243.0; SMILES CC(C)CNC(=O)/C=C/C=C/Cc1ccccc1; InChIKey APSXSFZATMGGAT-HCFISPQYSA-N; KEGG C10944
Metsulfuron methyl (cpd07831): formula C14H14N5O6S, charge -1, mass 380.0; SMILES COC(=O)c1ccccc1S(=O)(=O)[N-]C(=O)Nc1nc(C)nc(OC)n1; InChIKey RSMUVYRMZCOLBH-UHFFFAOYSA-M; synonyms Metsulfuron-methyl; tribenuron methyl; KEGG C10946; MetaCyc CPD-24407
Metalaxyl (cpd07832): formula C15H21NO4, charge 0, mass 279.0; SMILES COCC(=O)N(c1c(C)cccc1C)C(C)C(=O)OC; InChIKey ZQEIXNIJLIKNTD-UHFFFAOYSA-N; KEGG C10947
Metazachlor (cpd07833): formula C14H16ClN3O, charge 0, mass 277.0; SMILES Cc1cccc(C)c1N(Cn1cccn1)C(=O)CCl; InChIKey STEPQTYSZVCJPV-UHFFFAOYSA-N; KEGG C10948
Nicosulfuron (cpd07834): formula C15H17N6O6S, charge -1, mass 409.0; SMILES COc1cc(OC)nc(NC(=O)[N-]S(=O)(=O)c2ncccc2C(=O)N(C)C)n1; InChIKey RTCOGUMHFFWOJV-UHFFFAOYSA-M; KEGG C10949
Prosulfuron (cpd07835): formula C15H15F3N5O4S, charge -1, mass 418.0; SMILES COc1nc(C)nc(NC(=O)[N-]S(=O)(=O)c2ccccc2CCC(F)(F)F)n1; InChIKey LTUNNEGNEKBSEH-UHFFFAOYSA-M; KEGG C10950
ITOPA (cpd07836): formula C20H16ClF3N2O2S, charge 0, mass 440.0; SMILES Cc1nsc(N(C)C(=O)Cc2ccc(Oc3ccc(C(F)(F)F)cc3)cc2)c1Cl; InChIKey AWUHASQZSYOAQH-UHFFFAOYSA-N; synonyms N-(4-Chloro-3-methyl-5-isothiazolyl)-N-methyl-2-[p- [(alpha,alpha,alpha-trifluoro-p-tolyl)oxy]phenyl]acetamide; N-(4-Chloro-3-methyl-5-isothiazolyl)-N-methyl-2-[p-[(alpha,alpha,alpha-trifluoro-p-tolyl)oxy]phenyl]acetamide; N-(Methylisothiazolin-5-ylidene)phenylacetamide; KEGG C10951
Rimsulfuron (cpd07837): formula C14H16N5O7S2, charge -1, mass 430.0; SMILES CCS(=O)(=O)c1cccnc1S(=O)(=O)[N-]C(=O)Nc1nc(OC)cc(OC)n1; InChIKey MEFOUWRMVYJCQC-UHFFFAOYSA-M; KEGG C10952
Metolachlor (cpd07838): formula C15H22ClNO2, charge 0, mass 283.0; SMILES CCc1cccc(C)c1N(C(=O)CCl)C(C)COC; InChIKey WVQBLGZPHOPPFO-UHFFFAOYSA-N; KEGG C10953; MetaCyc CPD-18949
Naproanilide (cpd07839): formula C19H17NO2, charge 0, mass 291.0; SMILES CC(Oc1ccc2ccccc2c1)C(=O)Nc1ccccc1; InChIKey LVKTWOXHRYGDMM-UHFFFAOYSA-N; KEGG C10954
Sulfometuron methyl (cpd07840): formula C15H15N4O5S, charge -1, mass 363.0; SMILES COC(=O)c1ccccc1S(=O)(=O)[N-]C(=O)Nc1nc(C)cc(C)n1; InChIKey ZDXMLEQEMNLCQG-UHFFFAOYSA-M; KEGG C10955; MetaCyc CPD0-1692
Oxycarboxin (cpd07841): formula C12H13NO4S, charge 0, mass 267.0; SMILES CC1=C(C(=O)Nc2ccccc2)S(=O)(=O)CCO1; InChIKey AMEKQAFGQBKLKX-UHFFFAOYSA-N; KEGG C10956
Thifensulfuron methyl (cpd07842): formula C12H12N5O6S2, charge -1, mass 386.0; SMILES COC(=O)c1sccc1S(=O)(=O)[N-]C(=O)Nc1nc(C)nc(OC)n1; InChIKey AHTPATJNIAFOLR-UHFFFAOYSA-M; synonyms Thifensulfuron-methyl; KEGG C10957
Prinomide (cpd07843): formula C15H13N3O2, charge 0, mass 267.0; SMILES Cn1cccc1C(=O)C(C#N)C(=O)Nc1ccccc1; InChIKey KBQUAIAGRLAZGP-UHFFFAOYSA-N; KEGG C10958
NSK-850 (cpd07844): formula C16H18ClNO2S, charge 0, mass 323.0; SMILES COc1ccsc1CN(C(=O)CCl)c1c(C)cccc1C; InChIKey KDWQYMVPYJGPHS-UHFFFAOYSA-N; synonyms Thenylchlor; KEGG C10959
Triforine (cpd07845): formula C10H14Cl6N4O2, charge 0, mass 432.0; SMILES O=CNC(N1CCN(C(NC=O)C(Cl)(Cl)Cl)CC1)C(Cl)(Cl)Cl; InChIKey RROQIUMZODEXOR-UHFFFAOYSA-N; KEGG C10960
Triasulfuron (cpd07846): formula C14H15ClN5O5S, charge -1, mass 400.0; SMILES COc1nc(C)nc(NC(=O)[N-]S(=O)(=O)c2ccccc2OCCCl)n1; InChIKey XOPFESVZMSQIKC-UHFFFAOYSA-M; KEGG C10961
Tribenuron-methyl (cpd07847): formula C15H16N5O6S, charge -1, mass 394.0; SMILES COC(=O)c1ccccc1S(=O)(=O)[N-]C(=O)N(C)c1nc(C)nc(OC)n1; InChIKey VLCQZHSMCYCDJL-UHFFFAOYSA-M; synonyms Tribenuron methyl; KEGG C10962
Terbacil (cpd07848): formula C9H13ClN2O2, charge 0, mass 216.0; SMILES Cc1[nH]c(=O)n(C(C)(C)C)c(=O)c1Cl; InChIKey NBQCNZYJJMBDKY-UHFFFAOYSA-N; KEGG C10963
Benoxacor (cpd07849): formula C11H11Cl2NO2, charge 0, mass 259.0; SMILES CC1COc2ccccc2N1C(=O)C(Cl)Cl; InChIKey PFJJMJDEVDLPNE-UHFFFAOYSA-N; KEGG C10964
Bentazone (cpd07850): formula C10H11N2O3S, charge -1, mass 240.0; SMILES CC(C)N1C(=O)c2ccccc2[N-]S1(=O)=O; InChIKey NAOVGCATEZPXLJ-UHFFFAOYSA-M; KEGG C10965
Chlorpromazine N-oxide (cpd07851): formula C17H19ClN2OS, charge 0, mass 334.0; SMILES C[N+](C)([O-])CCCN1c2ccccc2Sc2ccc(Cl)cc21; InChIKey LFDFWIIFGRXCFR-UHFFFAOYSA-N; KEGG C10966